Menaquinone biosynthesis in Pseudoalteromonas translucida (strain TAC 125)

Class: Quinol/quinone metabolism

Sub-pathway: menaquinol from 1,4-dihydroxy-2-naphthoate
Step 2 of 2: Ubiquinone/menaquinone biosynthesis C-methyltransferase UbiE, gene ubiE (PSHAa2926), UniProt Q3IJV7, EC 2.1.1.163, 2.1.1.201
  a 2-demethylmenaquinol + S-adenosyl-L-methionine = a menaquinol + S-adenosyl-L-homocysteine + H(+) [RHEA:42640]
  a 2-methoxy-6-(all-trans-polyprenyl)benzene-1,4-diol + S-adenosyl-L-methionine = a 5-methoxy-2-methyl-3-(all-trans-polyprenyl)benzene-1,4-diol + S-adenosyl-L-homocysteine + H(+) [RHEA:28286]
  Evidence for the pathway: by sequence model
